5-carbo-me-ami-me-ur-34-tRNALeu (cpd22165) in ModelSEED biochemistry

formula C12H15N3O14P2R2, charge -2; SMILES *OP(=O)([O-])OC[C@H]1O[C@@H](n2cc(C[NH2+]CC(=O)[O-])c(=O)[nH]c2=O)[C@H](O)[C@@H]1OP(=O)([O-])O*

Synonyms: a 5-carboxymethylaminomethyluridine34 in tRNA; a 5-carboxymethylaminomethyluridine34 in tRNALeu; a tRNA containing 5-carboxymethylaminomethyluridine34; tRNA-containing-5-CarbMeAminome-uridine

MetaCyc 5-carbo-me-ami-me-ur-34-tRNALeu, tRNA-containing-5-CarbMeAminome-uridine

Formed in:
- H2O + Glycine + GTP + Acceptor + METHYLENE-THF-GLU-N + tRNA-uridine34 <=> Phosphate + GDP + 2 H+ + 5-carbo-me-ami-me-ur-34-tRNALeu + Donor-H2 + DIHYDROFOLATE-GLU-N (rxn47418)
Consumed in:
- S-Adenosyl-L-methionine + 5-carbo-me-ami-me-ur-34-tRNALeu <=> S-Adenosyl-homocysteine + H+ + 5-CarboxyMeAmMe-2-O-MeU34-tRNALeu (rxn22200, EC 2.1.1.207)
- ATP + C15812 + 5-carbo-me-ami-me-ur-34-tRNALeu + Donor-H2 <=> PPi + AMP + H+ + Acceptor + L-Cysteine-Desulfurases + tRNA-containing-5-CarbMeAminome-2-ThioU (rxn45702)